Reaction: PMF (MNXM01) [side 1] + Leucyl-Prolyl-Arginine (MNXM744768) [side 1] = PMF (MNXM01) [side 2] + Leucyl-Prolyl-Arginine (MNXM744768) [side 2]
Mass and charge balanced. Transport between compartments.
Compounds:
- PMF (MNXM01; mnx:PMF), H, charge 1, SMILES [H+]
- Leucyl-Prolyl-Arginine (MNXM744768; biggM:leuproarg), C17H33N6O4, charge 1, SMILES CC(C)C[C@@H](N)C(=O)N1CCC[C@@H]1C(=O)N[C@H](CCCNC(N)=[NH2+])C(=O)O

The same reaction in each source database:
- BiGG: H+ [cytosol] + Leucyl-Prolyl-Arginine [cytosol] = H+ [extracellular] + Leucyl-Prolyl-Arginine [extracellular]

Names: Transport of LeuProArg, Extracellular

Source identifiers: BiGG LEUPROARGt
MetaNetX MNXR159171
